Organism: Homo sapiens

Regulation collected from pathway and interaction resources:
- GRB2 (Growth factor receptor-bound protein 2) activates [this gene product] [CA1, Cui2007, DOMINO, HINT, HPRD, IntAct, LMPID, Lit-BM-17, SPIKE, Wang; PMID 7505438, 8402898, 9452513, 15834155, 10206341, 17244534, 21706016, 33961781, 8119878, 9009162, 9478994, 11877424, 17474147, 10395825, 19380743, 16713569]
- CDK5 (Cyclin-dependent kinase 5) activates [this gene product] [HPRD, HPRD-phos, PhosphoPoint, PhosphoSite, REACH, SIGNOR, Sparser, Wang, iPTMnet; PMID 12855954, 18088087, 19651622, 15302935, 21765832, 27725702, 32589750, 33893293]
- SRC (Proto-oncogene tyrosine-protein kinase Src) activates [this gene product] [CA1, CancerCellMap, Cui2007, DOMINO, HPRD, HPRD-phos, LMPID, Lit-BM-17, NetPath, PhosphoPoint, PhosphoSite, SIGNOR, SPIKE, Wang, iPTMnet; PMID 7505438, 9539797, 11956154, 15834155, 12011079, 9880482, 19380485]
- PRKCA (Protein kinase C alpha type) inhibits [this gene product] [CA1, Cui2007, HPRD, PhosphoPoint, PhosphoSite, SIGNOR, Wang, iPTMnet; PMID 8063723, 10766777, 19605734, 26627835, 28049841, 29044420]
- SNX9 (Sorting nexin-9) activates [this gene product] [DOMINO, HINT, HPRD, IntAct, SIGNOR, SPIKE; PMID 15703209, 16137687, 18353773, 33961781, 35271311]
- DYRK1A (Dual specificity tyrosine-phosphorylation-regulated kinase 1A) inhibits [this gene product] [HINT, PhosphoPoint, PhosphoSite, SIGNOR, iPTMnet, phosphoELM; PMID 11877424, 35914814, 15287745, 17376771]
- PPP3CA (Protein phosphatase 3 catalytic subunit alpha) activates [this gene product] [DEPOD, ELM, LMPID, Wang; PMID 20496096, 8052858, 21689596]
- AP1B1 (AP-1 complex subunit beta-1) activates [this gene product] [CA1, Cui2007, Wang; PMID 10398591, 11050117]
- PPP3CB (Serine/threonine-protein phosphatase 2B catalytic subunit beta isoform) activates [this gene product] [DEPOD, Wang; PMID 20496096, 8052858]
- PPP3CC (Serine/threonine-protein phosphatase 2B catalytic subunit gamma isoform) activates [this gene product] [DEPOD, Wang; PMID 20496096, 8052858]
- NME2 (Nucleoside diphosphate kinase B) activates [this gene product] [HPRD, Wang; PMID 11872741]
- TUBA1A (Tubulin alpha-1A chain) activates [this gene product] [CA1; PMID 7505438]
- TUBA1B (Tubulin alpha-1B chain) activates [this gene product] [CA1; PMID 7505438]
- Signalling regulators without a cited paper, each acts on [this gene product]: ATM [SPIKE]
- Signalling regulators without a cited paper, each activates [this gene product]: LPAR3, NME1, PLD1 [Wang]; TUBB [Cui2007, Wang]
- Phosphorylation at Tyr231 by SRC [HPRD, KEA, SIGNOR; PMID 9880482]
- Phosphorylation at Tyr597 by SRC [HPRD, KEA, SIGNOR; PMID 12011079, 9880482]
- Phosphorylation at Ser774 by CDK5 [HPRD, KEA, REACH, SIGNOR; PMID 12855954, 18088087, 19651622, 15302935, 27725702]
- Phosphorylation at Ser778 by CDK5 [HPRD, KEA, REACH, SIGNOR, Sparser; PMID 12855954, 18088087, 19651622, 15302935, 32589750, 33893293]; PRKCA [PhosphoSite]
- Phosphorylation at Thr780 by CDK5 [PhosphoSite, Sparser; PMID 21765832]
- Phosphorylation at Ser795 by DYRK1A [SIGNOR; PMID 15287745]; PRKCA [HPRD, KEA, SIGNOR; PMID 10766777]
- Phosphorylation at Ser857 by DYRK1A [KEA, PhosphoSite, SIGNOR, phosphoELM; PMID 15287745]
- Binding partners, no direction known: ABL1 [DOMINO, SPIKE; PMID 17474147]; AMPH [BioGRID, CA1, Cui2007, DOMINO, HINT, HPRD, IntAct, LMPID, Lit-BM-17, SPIKE, Wang; PMID 29357276, 9148966, 11050117, 15834155, 10542231, 11877424, 17244534, 9280305, 9341169, 9348539, 10899172, 9694653]; AOC1 [CA1, Cui2007, Wang; PMID 11309416]; APP [InnateDB, SPIKE; PMID 16049941, 17145710]; ASB13 [HPRD, SPIKE; PMID 16169070]; BIN1 [HPRD, SPIKE; PMID 16275660, 9195986, 9280305]; CAPZB [CA1, Cui2007, Wang; PMID 9463375]; CAV1 [CancerCellMap, Cui2007, HPRD, NetPath, SPIKE, Wang; PMID 11956154]; CEP126 [HPRD, SPIKE; PMID 16169070, 17145710]; CTTN [CA1, Cui2007, HPRD, Wang; PMID 7680654, 12419186]; [this gene product] [BioGRID, DIP, HINT, HPRD, IntAct, Lit-BM-17, NetPath; PMID 7634088, 20428113, 21927000, 26302298, 15123615, 20700106, 21962517, 25088425, 26612256, 30069048, 34244431, 34518553, 7954789, 11341978, 12477732, 9539797]; DNM2 [HINT, IntAct; PMID 33961781, 35271311, 21900206]; FNBP1 [HPRD, SPIKE; PMID 15252009, 17145710]; GRM1 [CA1, Cui2007, Wang; PMID 12646135]; HOMER2 [CA1, Cui2007, Wang; PMID 12646135]; ITSN1 [DOMINO, HINT, HPRD, IntAct, LMPID, Lit-BM-17, SPIKE; PMID 15834155, 18539136, 10373452]; MED31 [HPRD, SPIKE; PMID 16169070]; NCK1 [HPRD, SPIKE; PMID 10206341, 17145710]; PACSIN1 [HINT, HPRD, SPIKE; PMID 11082044, 15252009, 9950691, 16713569]; PIK3R1 [HPRD, NetPath, SPIKE, Wang; PMID 11341978]; PIN4 [HPRD, SPIKE; PMID 16169070]; PLCG1 [HPRD, NetPath, SPIKE, Wang; PMID 15252117]; PRNP [HPRD, SPIKE; PMID 15146195, 16713569]; PRNP [HPRD, SPIKE; PMID 15146195, 16713569]; SH3GL1 [HINT, HPRD, LMPID, Lit-BM-17; PMID 10542231, 10764144, 9238017, 15834155]; SH3GL2 [CA1, Cui2007, DOMINO, HINT, HPRD, LMPID, Lit-BM-17, SPIKE, Wang; PMID 10490020, 15834155, 12456676, 9341169, 11877424, 9238017, 16713569]; SH3GL3 [CancerCellMap, Cui2007, HPRD, LMPID, NetPath, SPIKE, Wang; PMID 12477732, 9238017, 15834155, 16713569]; SNX33 [HINT, IntAct; PMID 18353773, 33961781]; SPG11 [HINT, IntAct; PMID 29949766, 37871017]; TCF7L2 [Cui2007, Wang]
- Binding partners, no direction known: TIMM50 [HPRD, SPIKE; PMID 16169070]; UBASH3A [BioGRID, DOMINO; PMID 17382318]

Intercellular roles and location: intracellular, plasma membrane
SIGNOR pathways: Neurotransmitters release
NetPath pathways: Epidermal growth factor receptor (EGFR); Interleukin-3 (IL-3)

Target: DNM1
Identifier: Q05193
Protein name: Dynamin-1